ZNF277 protein (gene ZNF277, UniProt A3KN09, BMDBP02348)

Organism: Bos taurus
Type: enzyme
General function: Involved in zinc ion binding

Associated metabolites
Zinc